Organism: Escherichia coli K-12 MG1655
General function: single-species biofilm formation on inanimate substrate

Gene Ontology
Function: cellular response to hydrogen peroxide; single-species biofilm formation on inanimate substrate

Protein: Uncharacterized protein YdeI (ydeI, b1536, UniProt P31130)